A KEGG ortholog group

The ortholog described above: protein EAP1
KEGG ortholog K15908
Symbol: EAP1

[Genes in model organisms]
Saccharomyces cerevisiae (budding yeast): EAP1
